Protoheme biosynthesis in Rhizobium johnstonii (strain DSM 114642 / LMG 32736 / 3841) (Rhizobium leguminosarum bv. viciae)

Class: Porphyrin-containing compound metabolism

Sub-pathway: protoheme from protoporphyrin-IX
Step 1 of 1: Ferrochelatase, gene hemH (RL4076), UniProt Q1MBW8, EC 4.98.1.1
  heme b + 2 H(+) = protoporphyrin IX + Fe(2+) [RHEA:22584]
  Location: Cytoplasm
  Function: Catalyzes the ferrous insertion into protoporphyrin IX.
  Evidence for the pathway: by sequence model
